Regulog: SMb20014 - Rhizobiales
Species: Rhizobiales
Database: RegPrecise 3
Biological process: Sugar utilization
Regulator family: LacI
Regulator type: Transcription factor
Regulation mode: repressor
Genomes: Rhizobium sp. NGR234 (6 genes); Agrobacterium tumefaciens str. C58 (Cereon) (5 genes); Mesorhizobium sp. BNC1 (6 genes); Sinorhizobium meliloti 1021 (6 genes)
Most common sites: CATTGAAATCGATTACATTT, ATATGAAACCGGTTACATTT, CGATGTAAACGGTTTCATCG, AATTGAAATCGATTTCATCG, GATTGAAATCGATTACATTT

Regulated gene orthologs, most conserved first:
- SMc20018 (Sugar ABC transporter, substrate-binding protein): 4 of 4 genomes (NGR_b02560, Atu4369, Meso_0266, SMb20018)
- SMc20017 (Sugar ABC transporter, ATP-binding protein): 4 of 4 genomes (NGR_b02570, Atu4370, Meso_0265, SMb20017)
- SMb20016 (Sugar ABC transporter, inner membrane protein): 4 of 4 genomes (NGR_b02580, Atu4371, Meso_0264, SMb20016)
- SMb20015 (Sugar ABC transporter, inner membrane protein): 4 of 4 genomes (NGR_b02590, Atu4372, Meso_0263, SMb20015)
- SMb20014 (Transcriptional regulator, LacI family): 4 of 4 genomes (NGR_b02600, Atu4373, Meso_0262, SMb20014)
- SMb0013 (Dehydrogenase, putative): 3 of 4 genomes (NGR_b02610, Meso_0261, SMb20013)
